NOTCH1+NOTCH4+RBPJ
Organism: Homo sapiens
Identifier: complex of P46531_Q06330_Q99466

Regulation collected from pathway and interaction resources:
- HES1 (Transcription factor HES-1) inhibits NOTCH1+NOTCH4+RBPJ [SIGNOR; PMID 16682003]
- KDM5A (Lysine-specific demethylase 5A) inhibits NOTCH1+NOTCH4+RBPJ [SIGNOR; PMID 20231316]
- NRARP (Notch-regulated ankyrin repeat-containing protein) inhibits NOTCH1+NOTCH4+RBPJ [SIGNOR; PMID 11485984]

Intercellular roles and location: intracellular